Organism: Homo sapiens
Assembly: Heterodimer

Components:
MSH2 (DNA mismatch repair protein Msh2, UniProt P43246), 1 copy
MSH6 (DNA mismatch repair protein Msh6, UniProt P52701), 1 copy

Disease: Lynch syndrome - hereditary nonpolypsis colorectal cancer; Muir-Torre syndrome
Reactome: R-HSA-5358531
PDB structures: 2O8B, 2O8D, 2O8C, 2O8E, 2O8F
Evidence: physical interaction evidence used in manual assertion (ECO:0000353); intact:EBI-6591526

Complex: DNA mismatch repair MutSalpha complex
Complex Portal accession: CPX-80
Also called: DNA lesion recognition complex MutSalpha; MutS heterodimer

Mismatch repair complex, involved in the recognition and repair of base-base and small insertion/deletion mismatches that appear as a consequence of DNA polymerase errors during DNA synthesis. MutSalpha recognizes single base mismatches and 1- or 2- nucleotide insertion or deletion mis-pairs.

Properties: The N-terminal domains of both subunits bind DNA. Binding to normal DNA induces conformational changes in the DNA-binding domains and ATP hydrolysis, but the protein-DNA association is not stable. Binding to a mismatched DNA which can bend, leads to stable association of MSH2 with DNA and and inhibition of its ATP activity. ATP-bound MSH2-MSH6 sliding clamps form and are constrained within the heteroduplex region of the D-loop recombination initiation intermediate. When MSH6 is bound to mismatched DNA and MSH2 to ATP, the complex can recruit MutLalpha and initiate the repair process.

Gene Ontology: MutSalpha complex (GO:0032301); ATP binding (GO:0005524); damaged DNA binding (GO:0003684); DNA-dependent ATPase activity (GO:0008094); magnesium ion binding (GO:0000287); mismatched DNA binding (GO:0030983)